A human disease entry

Genes:
(EDMD1) EMD (emerin)
(EDMD2/EDMD3) LMNA (lamin A/C)
(EDMD4) SYNE1 (spectrin repeat containing nuclear envelope protein 1)
(EDMD5) SYNE2 (spectrin repeat containing nuclear envelope protein 2)
(EDMD6) FHL1 (four and a half LIM domains 1)
(EDMD7) TMEM43 (transmembrane protein 43)

Pathways:
Cytoskeleton in muscle cells (hsa04820)

Networks:
Cytoskeleton in muscle cells (nt06539)

The disease described above: Emery-Dreifuss muscular dystrophy
KEGG disease H00563
Category: Nervous system disease; Musculoskeletal disease

Emery-Dreifuss muscular dystrophy (EDMD) is characterized by the clinical triad of joint contractures that begin in early childhood, slowly progressive muscle weakness and wasting initially in a humeroperoneal distribution that later extends to the scapular and pelvic girdle muscles, and cardiac involvement that usually occurs after the second decade of life. So far, five genes, EMD (emerin), LMNA, SYNE (nesprin)1, SYNE2 and FHL1, have been associated to EDMD phenotypes, that can be inherited following an X-linked, autosomal dominant or autosomal recessive pattern of inheritance. Most of genes known to be associated with EDMD are critical for nuclear envelope integrity.

Classification:
Human diseases in ICD-11 classification > 08 Diseases of the nervous system > Diseases of neuromuscular junction or muscle > Primary disorders of muscles > 8C70  Muscular dystrophy
Pathway-based classification of diseases > Cellular processes > nt06539  Cytoskeleton in muscle cells

Cross-references:
ICD-11: 8C70.2
MeSH: D020389
OMIM: 310300 181350 616516 612998 612999 300696 614302

References:
Bonne G et al. Emery-Dreifuss Muscular Dystrophy GeneReviews (1993)
Emery AE. The muscular dystrophies. Lancet 359:687-95 (2002) doi:10.1016/S0140-6736(02)07815-7
Bione S et al. Identification of a novel X-linked gene responsible for Emery-Dreifuss muscular dystrophy. Nat Genet 8:323-7 (1994) PMID:7894480 [EDMD1]
Bonne G et al. Mutations in the gene encoding lamin A/C cause autosomal dominant Emery-Dreifuss muscular dystrophy. Nat Genet 21:285-8 (1999) PMID:10080180 [EDMD2]
Raffaele Di Barletta M et al. Different mutations in the LMNA gene cause autosomal dominant and autosomal recessive Emery-Dreifuss muscular dystrophy. Am J Hum Genet 66:1407-12 (2000) PMID:10739764 [EDMD3]
Zhang Q et al. Nesprin-1 and -2 are involved in the pathogenesis of Emery Dreifuss muscular dystrophy and are critical for nuclear envelope integrity. Hum Mol Genet 16:2816-33 (2007) PMID:17761684 [EDMD4 EDMD5]
Gueneau L et al. Mutations of the FHL1 gene cause Emery-Dreifuss muscular dystrophy. Am J Hum Genet 85:338-53 (2009) PMID:19716112 [EDMD6]
Liang WC et al. TMEM43 mutations in Emery-Dreifuss muscular dystrophy-related myopathy. Ann Neurol 69:1005-13 (2011) PMID:21391237 [EDMD7]
